Organism: Homo sapiens

Regulation collected from pathway and interaction resources:
Binding partners, no direction known: PSMD2 [BioGRID, HINT, HPRD, HuRI, IntAct, SPIKE; PMID 28292943, 23667555, 27880917, 28539385, 33961781, 16189514, 25416956, 32296183, 17145710]; TSC22D4 [HPRD, SPIKE; PMID 16189514, 17145710]

Intercellular roles and location: intracellular

Target: UBLCP1
Identifier: Q8WVY7
Protein name: Ubiquitin-like domain-containing CTD phosphatase 1